AKT1 (AKT serine/threonine kinase 1)
Oryctolagus cuniculus, PhosphoSitePlus kinase-substrate dataset

Notation: residue and position, then seven residues on each side, with modifiable residues in lower case

Substrates (1):
- SLC9A3 (solute carrier family 9 member A3): S515 NFDRRFLsKLLMRQs (in vivo and in vitro, human kinase)
